GSTT1 (glutathione S-transferase theta 1)
Signalling relations curated in SPIKE. Organism: Homo sapiens.

Interacts with: ATP5IF1 (IP) [PMID 16713569]